2-hydroxypropyl-CoM lyase
EC 4.4.1.23
Class: Lyases > Carbon-sulfur lyases > Carbon-sulfur lyases (only sub-subclass identified to date)
Systematic name: (R)[or (S)]-2-hydroxypropyl-CoM:2-sulfanylethane-1-sulfonate lyase (epoxyalkane-ring-forming)
Also called: epoxyalkane:coenzyme M transferase; epoxyalkane:CoM transferase; epoxyalkane:2-mercaptoethanesulfonate transferase; coenzyme M-epoxyalkane ligase; epoxyalkyl:CoM transferase; epoxypropane:coenzyme M transferase; epoxypropyl:CoM transferase; EaCoMT; 2-hydroxypropyl-CoM:2-mercaptoethanesulfonate lyase (epoxyalkane-ring-forming); (R)-2-hydroxypropyl-CoM 2-mercaptoethanesulfonate lyase (cyclizing; (R)-1,2-epoxypropane-forming)

Reaction
  (1) (R)-2-hydroxypropyl-CoM = (R)-1,2-epoxypropane + HS-CoM
  (2) (S)-2-hydroxypropyl-CoM = (S)-1,2-epoxypropane + HS-CoM

Reactions in KEGG
  Ethylene oxide + Coenzyme M <=> 2-Hydroxyethyl-CoM (R11897)
  Chloroethylene oxide + Coenzyme M <=> 2-Chloro-2-hydroxyethyl-CoM (R11899)
  (R)-2-Hydroxypropyl-CoM <=> (2R)-1,2-Epoxypropane + Coenzyme M (R05761)
  (S)-2-Hydroxypropyl-CoM <=> (S)-1,2-Epoxypropane + Coenzyme M (R05762)

Substrates
  (R)-2-hydroxypropyl-CoM; (S)-2-hydroxypropyl-CoM

Products
  (R)-1,2-epoxypropane; HS-CoM; (S)-1,2-epoxypropane

Pathways
  Chloroalkane and chloroalkene degradation (map00625)
  Microbial metabolism in diverse environments (map01120)

Comment
  Requires zinc. Acts on both enantiomers of chiral epoxyalkanes to form the corresponding (R)- and (S)-2-hydroxyalkyl-CoM adducts. The enzyme will function with some other thiols (e.g., 2-sulfanylethanol) as the nucleophile. Uses short-chain epoxyalkanes from C2 (epoxyethane) to C6 (1,2-epoxyhexane). This enzyme forms component I of a four-component enzyme system (comprising EC 4.4.1.23 (2-hydroxypropyl-CoM lyase; component I), EC 1.8.1.5 [2-oxopropyl-CoM reductase (carboxylating); component II], EC 1.1.1.268 [2-(R)-hydroxypropyl-CoM dehydrogenase; component III] and EC 1.1.1.269 [2-(S)-hydroxypropyl-CoM dehydrogenase; component IV]) that is involved in epoxyalkane carboxylation in Xanthobacter sp. strain Py2.

Orthologs
  2-hydroxypropyl-CoM lyase (etnE, K22363)

History
  EC 4.4.1.23 created 2001 as EC 4.2.99.19, transferred 2005 to EC 4.4.1.23

References
  Allen JR et al. A role for coenzyme M (2-mercaptoethanesulfonic acid) in a bacterial pathway of aliphatic epoxide carboxylation. Proc Natl Acad Sci U S A 96:8432-7 (1999) PMID:10411892
  Krum JG et al. Kinetic and microcalorimetric analysis of substrate and cofactor interactions in epoxyalkane:CoM transferase, a zinc-dependent epoxidase. Biochemistry 41:5005-14 (2002) PMID:11939797
  Coleman NV and Spain JC. Epoxyalkane: coenzyme M transferase in the ethene and vinyl chloride biodegradation pathways of mycobacterium strain JS60. J Bacteriol 185:5536-45 (2003) PMID:12949106
